Reaction: O-malonyl-L-carnitine [side 1] = O-malonyl-L-carnitine [side 2]
Mass and charge balanced. Transport between compartments.

The same reaction in each source database:
- BiGG: Malonyl-Carnitin [mitochondrion] = Malonyl-Carnitin [cytosol]

Names: Malonyl carnitine transport into mitochondria

Source identifiers: BiGG MALCRNt
MetaNetX MNXR101338
